Pathway: UMP biosynthesis via salvage pathway
Organism: Bacillus cereus (strain ATCC 14579 / DSM 31 / CCUG 7414 / JCM 2152 / NBRC 15305 / NCIMB 9373 / NCTC 2599 / NRRL B-3711)

Class: Pyrimidine metabolism

Sub-pathway: UMP from uracil
Step 1 of 1: Uracil phosphoribosyltransferase, gene upp (BC_5315), UniProt Q814V3, EC 2.4.2.9
  UMP + diphosphate = 5-phospho-alpha-D-ribose 1-diphosphate + uracil [RHEA:13017]
  Cofactors: Mg(2+)
  Regulation: Allosterically activated by GTP.
  Function: Catalyzes the conversion of uracil and 5-phospho-alpha-D-ribose 1-diphosphate (PRPP) to UMP and diphosphate.
  Evidence for the pathway: by sequence model

Sub-pathway: UMP from uridine
Step 1 of 1: Uridine kinase, gene udk (BC_4375), UniProt Q817Z5, EC 2.7.1.48
  uridine + ATP = UMP + ADP + H(+) [RHEA:16825]
  cytidine + ATP = CMP + ADP + H(+) [RHEA:24674]
  Location: Cytoplasm
  Evidence for the pathway: by sequence model
